A KEGG module

Reaction steps
1) D-Erythrose 4-phosphate => 4-Phospho-D-erythronate. D-Erythrose 4-phosphate + NAD+ + H2O <=> 4-Phospho-D-erythronate + NADH + H+ (R01825, EC 1.2.1.72); catalysed by D-erythrose 4-phosphate dehydrogenase (epd, K03472). Genes: E. coli epd.
2) 4-Phospho-D-erythronate => 2-Oxo-3-hydroxy-4-phosphobutanoate. 4-Phospho-D-erythronate + NAD+ <=> 2-Oxo-3-hydroxy-4-phosphobutanoate + NADH + H+ (R04210, EC 1.1.1.290); catalysed by erythronate-4-phosphate dehydrogenase (pdxB, K03473). Genes: E. coli pdxB.
3) 2-Oxo-3-hydroxy-4-phosphobutanoate => O-Phospho-4-hydroxy-L-threonine. O-Phospho-4-hydroxy-L-threonine + 2-Oxoglutarate <=> 2-Oxo-3-hydroxy-4-phosphobutanoate + L-Glutamate (R05085, EC 2.6.1.52); catalysed by phosphoserine aminotransferase (serC, PSAT1, K00831). Genes: human PSAT1; budding yeast SER1; Arabidopsis AT2G17630, PSAT; E. coli serC.
4) O-Phospho-4-hydroxy-L-threonine => 2-Amino-3-oxo-4-phosphonooxybutyrate. O-Phospho-4-hydroxy-L-threonine + NAD+ <=> 2-Amino-3-oxo-4-phosphonooxybutyrate + NADH + H+ (R05681, EC 1.1.1.262); catalysed by 4-hydroxythreonine-4-phosphate dehydrogenase (pdxA, K00097). Genes: E. coli pdxA.
5) 2-Amino-3-oxo-4-phosphonooxybutyrate => 3-Amino-2-oxopropyl phosphate. 2-Amino-3-oxo-4-phosphonooxybutyrate <=> 3-Amino-2-oxopropyl phosphate + CO2 (R07406, EC 1.1.1.262); catalysed by 4-hydroxythreonine-4-phosphate dehydrogenase (pdxA, K00097). Genes: E. coli pdxA.
6) 3-Amino-2-oxopropyl phosphate => Pyridoxine phosphate. 3-Amino-2-oxopropyl phosphate + 1-Deoxy-D-xylulose 5-phosphate <=> Pyridoxine phosphate + Orthophosphate + 2 H2O (R05838, EC 2.6.99.2); catalysed by pyridoxine 5-phosphate synthase (pdxJ, K03474). Genes: E. coli pdxJ.
7) Pyridoxine phosphate => Pyridoxal phosphate. Pyridoxine phosphate + Oxygen <=> Hydrogen peroxide + Pyridoxal phosphate (R00278, EC 1.4.3.5); catalysed by pyridoxamine 5'-phosphate oxidase (pdxH, PNPO, K00275). Genes: human PNPO; budding yeast PDX3, YGR017W; Arabidopsis AT2G46580; E. coli pdxH.

Required orthologs, block by block
1) D-erythrose 4-phosphate dehydrogenase (epd, K03472)
2) erythronate-4-phosphate dehydrogenase (pdxB, K03473)
3) phosphoserine aminotransferase (serC, PSAT1, K00831)
4) 4-hydroxythreonine-4-phosphate dehydrogenase (pdxA, K00097)
5) pyridoxine 5-phosphate synthase (pdxJ, K03474)
6) pyridoxamine 5'-phosphate oxidase (pdxH, PNPO, K00275)

Logical definition
K03472 K03473 K00831 K00097 K03474 K00275

Organisms with the complete set
* 1315 genomes: Bacteria 1315
* Including Escherichia coli K-12 MG1655

The module described above: Pyridoxal phosphate biosynthesis, erythrose-4P => pyridoxal-P
KEGG module M00124
Class: Pathway modules > Metabolism of cofactors and vitamins > Cofactor and vitamin metabolism

Pathways
* Vitamin B6 metabolism (map00750)
* Metabolic pathways (map01100)
* Biosynthesis of cofactors (map01240)

References
* Laber B et al. Vitamin B6 biosynthesis: formation of pyridoxine 5'-phosphate from 4-(phosphohydroxy)-L-threonine and 1-deoxy-D-xylulose-5-phosphate by PdxA and PdxJ protein. FEBS Lett 449:45-8 (1999) doi:10.1016/S0014-5793(99)00393-2
* Sakai A et al. Recent progress of vitamin B6 biosynthesis. J Nutr Sci Vitaminol (Tokyo) 50:69-77 (2004) doi:10.3177/jnsv.50.69
* Fitzpatrick TB et al. Two independent routes of de novo vitamin B6 biosynthesis: not that different after all. Biochem J 407:1-13 (2007) doi:10.1042/BJ20070765
